Source: MetaCyc pathway diagram

Processes:
1. NADP+ + D-glucopyranose => H+ + D-glucono-1,5-lactone + NADPH
   catalysed by: Gdh; Gdh (needs or is activated by Mn2+, K+, Mg2+, Na+)
2. D-glucono-1,5-lactone + H2O => H+ + D-gluconate
   catalysed by: Gnl; L-galactono-γ-lactonase / D-galactono-γ-lactonase / gluconolactonase (inhibited by EDTA)
3. D-gluconate => H2O + 2-dehydro-3-deoxy-D-gluconate
   catalysed by: Gad (needs or is activated by Mg2+); Gad
4. 2-dehydro-3-deoxy-D-gluconate <=> pyruvate + D-glyceraldehyde
   catalysed by: KdgA; YagE; 2-dehydro-3-deoxy-D-arabinonate aldolase [multifunctional] (inhibited by hydroxypyruvate)
5. H2O + A + D-glyceraldehyde => D-glycerate + A(H2) + H+
   catalysed by: D-glyceraldehyde dehydrogenase (aldehyde dehydrogenase γ subunit, aldehyde dehydrogenase αe subunit, aldehyde dehydrogenase β subunit)
6. D-glycerate + ATP => H+ + ADP + 2-phospho-D-glycerate
   catalysed by: glycerate 2-kinase (needs or is activated by K+, ammonium); GarK; glycerate 2-kinase; GlxK; GckA
7. 2-phospho-D-glycerate <=> phosphoenolpyruvate + H2O
   catalysed by: NSE; Eno; MBP-1; Hev b9; LOS2 [cytoplasm]; cytosolic enolase (needs or is activated by Mg2+) (inhibited by Ca2+, fluoride, 2-phosphoglycolate, Ni2+, diphosphate); enolase; Eno (needs or is activated by Mg2+) (inhibited by fluoride); Eno (needs or is activated by Mg2+) (inhibited by acidulated phosphate fluoride, fluoride); Eno (needs or is activated by Mg2+, Mn2+) (inhibited by citrate, D-threo-isocitrate); Eno (needs or is activated by Mg2+) (inhibited by phosphate, fluoride); MSE; plastidic enolase [chloroplast] (needs or is activated by Mg2+ [chloroplast]) (inhibited by Ca2+ [chloroplast], 2-phosphoglycolate [chloroplast], fluoride [chloroplast], diphosphate [chloroplast], Ni2+ [chloroplast])
8. ADP + phosphoenolpyruvate + H+ <=> ATP + pyruvate
   catalysed by: Pyk; PykA (needs or is activated by AMP, D-ribose 5-phosphate, D-glucose 6-phosphate, Mg2+, K+) (inhibited by phosphate); Pyk (needs or is activated by Mg2+, Co2+, phosphoenolpyruvate, Mn2+); cytosolic pyruvate kinase (needs or is activated by Mg2+, K+, asp) (inhibited by quercetin, oxalate, rutin, glu); PykF (needs or is activated by Ca2+, Mg2+, K+, β-D-fructose 1,6-bisphosphate) (inhibited by ATP, GTP, succinyl-CoA, Ca2+); plastidic pyruvate kinase (needs or is activated by GMP [leucoplast], AMP [leucoplast], UDP [leucoplast], phosphate [leucoplast], trp [leucoplast], CMP [leucoplast], K+ [leucoplast], Mg2+ [leucoplast], GDP [leucoplast], 3-phospho-D-glycerate [leucoplast], asp [leucoplast]) (inhibited by fumarate [leucoplast], oxalate [leucoplast], Ca2+ [leucoplast], Ni2+ [leucoplast], citrate [leucoplast], ATP [leucoplast]); pyruvate kinase (needs or is activated by glucose-1,6-bisphosphate, Mg2+, Mn2+, β-D-fructose 1,6-bisphosphate, cyclic-AMP) (inhibited by ala, ADP, ATP, Ca2+); CTHBP; pyruvate kinase; pyruvate kinase R/L; Pyk (needs or is activated by Mg2+, β-D-fructose 1,6-bisphosphate); cytosolic pyruvate kinase (needs or is activated by Mg2+, K+) (inhibited by glu, β-D-fructose 1,6-bisphosphate, ATP); PykF (needs or is activated by Mg2+, K+, ammonium, β-D-fructose 1,6-bisphosphate, Mn2+) (inhibited by phosphate); plastidic pyruvate kinase (pyruvate kinase α subunit, pyruvate kinase β subunit) (needs or is activated by D-gluconate 6-phosphate [plastid], Mg2+ [plastid], K+ [plastid]) (inhibited by 2-oxoglutarate [plastid], citrate [plastid], oxalate [plastid])
9. coenzyme A + 2 an oxidized ferredoxin [iron-sulfur] cluster + pyruvate <=> acetyl-CoA + CO2 + H+ + 2 a reduced ferredoxin [iron-sulfur] cluster
   catalysed by: pyruvate-ferredoxin oxidoreductase; pyruvate synthase; pyruvate decarboxylase / pyruvate ferredoxin oxidoreductase (PorD, PorA, PorB, PorG); Cre11.g473950.t1.1; pyruvate synthase (PorA, PorB, PorD, PorC); pyruvate:ferredoxin oxidoreductase (PorA, PorE, PorB, PorD, PorG); pyruvate:ferredoxin oxidoreductase (PorA, PorC, PorB, PorD) (needs or is activated by a [2Fe-2S] iron-sulfur cluster, thiamine diphosphate, a [4Fe-4S] iron-sulfur cluster) (inhibited by nitrite); PfoA (needs or is activated by thiamine diphosphate) (inhibited by coenzyme A); PfoA (needs or is activated by a [4Fe-4S] iron-sulfur cluster, thiamine diphosphate) (inhibited by acetyl-CoA); pyruvate:ferredoxin oxidoreductase (α subunit, β subunit) (needs or is activated by a [4Fe-4S] iron-sulfur cluster, thiamine diphosphate) (inhibited by coenzyme A); pyruvate synthase (PorC, PorB, PorD, PorA); OFOR (2-oxoacid:ferredoxin oxidoreductase α subunit, 2-oxoacid:ferredoxin oxidoreductase β subunit); pyruvate:ferredoxin oxidoreductase

The pathway described above is: Entner-Doudoroff pathway II (non-phosphorylative)

Identifier: NPGLUCAT-PWY
